FBXO28: pathway-derived functional interactions
Reactome functional interaction network. Organism: Homo sapiens.

- FBXO28 is acted on by [expression control] TAF1.